# Pyramidal cells
Organism: Homo sapiens
Source: PanglaoDB, cell type

Members (35):
- ADRB2, AGER, CALB1, CAMK2A, CCK, CCM2, CD3E, DAB1, DLG4, EMX1, FEZF2, GRIA3, GRIN2D, GRM1, GRM5, KCNB1, KCNB2, KCND2, KCND3, KCNN4, KCNQ2, KCNQ3, MAP2, NR4A2, NRGN, OXTR, PCP4, PDE2A, POU3F1, RTN4, SATB2, SPINK8, SYNPR, TBR1, YWHAZ